Ketoprofen
Cricetulus griseus, Comparative Toxicogenomics Database, MeSH D007660

Interactions in context:
- Ketoprofen inhibits the reaction [CYP2C9 protein affects the hydroxylation of Tolbutamide] (PMID 9004453)
